Pathway: tetrahydrofolate interconversion
Organism: Salinispora tropica (strain ATCC BAA-916 / DSM 44818 / JCM 13857 / NBRC 105044 / CNB-440)

Class: One-carbon metabolism

Member: Bifunctional protein FolD 1, gene folD1 (Strop_2276), UniProt A4X776, EC 1.5.1.5, 3.5.4.9
  (6R)-5,10-methylene-5,6,7,8-tetrahydrofolate + NADP(+) = (6R)-5,10-methenyltetrahydrofolate + NADPH [RHEA:22812]
  (6R)-5,10-methenyltetrahydrofolate + H2O = (6R)-10-formyltetrahydrofolate + H(+) [RHEA:23700]
  Function: Catalyzes the oxidation of 5,10-methylenetetrahydrofolate to 5,10-methenyltetrahydrofolate and then the hydrolysis of 5,10-methenyltetrahydrofolate to 10-formyltetrahydrofolate.
  Evidence for the pathway: by sequence model
Member: Bifunctional protein FolD 2, gene folD2 (Strop_3795), UniProt A4XBC7, EC 1.5.1.5, 3.5.4.9
  (6R)-5,10-methylene-5,6,7,8-tetrahydrofolate + NADP(+) = (6R)-5,10-methenyltetrahydrofolate + NADPH [RHEA:22812]
  (6R)-5,10-methenyltetrahydrofolate + H2O = (6R)-10-formyltetrahydrofolate + H(+) [RHEA:23700]
  Function: Catalyzes the oxidation of 5,10-methylenetetrahydrofolate to 5,10-methenyltetrahydrofolate and then the hydrolysis of 5,10-methenyltetrahydrofolate to 10-formyltetrahydrofolate.
  Evidence for the pathway: by sequence model
Member: Serine hydroxymethyltransferase, gene glyA (Strop_2093), UniProt A4X6P4, EC 2.1.2.1
  (6R)-5,10-methylene-5,6,7,8-tetrahydrofolate + glycine + H2O = (6S)-5,6,7,8-tetrahydrofolate + L-serine [RHEA:15481]
  Cofactors: pyridoxal 5'-phosphate
  Location: Cytoplasm
  Function: Catalyzes the reversible interconversion of serine and glycine with tetrahydrofolate (THF) serving as the one-carbon carrier. This reaction serves as the major source of one-carbon groups required for the biosynthesis of purines, thymidylate, methionine, and other important biomolecules. Also exhibits THF-independent aldolase activity toward beta-hydroxyamino acids, producing glycine and aldehydes, via a retro-aldol mechanism.
  Evidence for the pathway: by sequence model
